A drug

Efficacy:
Toxoid

This drug is Tetanus toxoid adsorbed (USP).
KEGG drug D05316
Also called: Adsorbed tetanus toxoid (JP19)

Classification:
Anatomical Therapeutic Chemical (ATC) classification > J ANTIINFECTIVES FOR SYSTEMIC USE > J07 VACCINES > J07A BACTERIAL VACCINES > J07AM Tetanus vaccines > J07AM01 Tetanus toxoid
Therapeutic category of drugs in Japan > 6  Agents against pathologic organisms and parasites > 63  Biological preparations > 632  Toxins, toxoids > 6322  Toxoids
Drugs listed in the Japanese Pharmacopoeia > Chemicals

Comment:
Component of Diphtheria and Tetanus Toxoids and Acellular Pertussis Vaccine Adsorbed
Therapeutic category: 6322
ATC code: J07AM01
Chemical structure group: DG00673
Product (DG00673): D05316<JP>
Product (mixture): D05356<JP/US> D10214<US> D12585<JP/US>

Cross-references:
PubChem: 17398275
